# Milademetan (USAN/INN)
KEGG drug D12621

[Properties]
- Formula: C30H34Cl2FN5O4
- Exact mass: 617.1972
- Mol weight: 618.52

[Efficacy]
- Antineoplastic, MDM2 inhibitor

[Targets]
- MDM2

[Pathways of the targets]
- p53 signaling pathway (hsa04115)
- Ubiquitin mediated proteolysis (hsa04120)

[Classification]
- Target-based classification of drugs > Enzymes > Transferases (EC2) > E3 ubiquitin-protein ligase > MDM2

[Comment]
- Chemical structure group: DG03270

[Cross-references]
- CAS: 1398568-47-2
- PubChem: 497621034
